A compound

## Properties
- Formula: C15H16Cl3N3O2
- Exact mass: 375.0308
- Mol weight: 376.66

## Classification
- Pesticides > Pesticides > Fungicides > Amide fungicides

Name of this compound: Prochloraz
KEGG compound C11182

## Cross-references
- CAS: 67747-09-5
- PubChem: 13363
- ChEBI: 8434
- PDB-CCD: 5LU[PDBj]
- J-GLOBAL: J19.087J
